Reaction: 1-(4-hydroxyphenyl)-2-aminoethanol hydro-lyase [deaminating; (4-hydroxyphenyl)acetaldehyde-forming]
KEGG reaction R03358
Also called: octopamine hydro-lyase (deaminating)

Equation
Octopamine <=> 4-Hydroxyphenylacetaldehyde + Ammonia

Compounds
Ammonia (C00014, NH3)
4-Hydroxyphenylacetaldehyde (C03765, C8H8O2)
Octopamine (C04227, C8H11NO2)

Substrate-product pairs
4-Hydroxyphenylacetaldehyde / Octopamine (RC00913)

Enzymes
octopamine dehydratase (EC 4.2.1.87)

Cross-references
RHEA: 18176
